NTHL1 (Homo sapiens): relations recorded in Comparative Toxicogenomics Database
Gene-to-gene relations here were derived automatically, often by joining two papers through a shared chemical. They need not mean that one gene acts on the other.

NTHL1 has its expression controlled by INS [PMID 28628672]; TP53 [PMID 36634904].
NTHL1 is affected by 2,3,7,8-tetrachlorodibenzodioxine [PMID 19684285, 21215274]; 2-methylcholine [PMID 21179406]; 3-isobutyl-1-methyl-7H-xanthine [PMID 28628672]; Copper [PMID 20971185]; FR900359 [PMID 37730182]; acrolein [PMID 32699268]; acrylamide [PMID 32763439]; actinomycin D [PMID 21527772]; aflatoxin B1 [PMID 22100608]; all-trans-retinoic acid [PMID 16140955, 23724009, 33167477]; alpha-pinene [PMID 32699268]; benzo[a]pyrene [PMID 27901495, 30157460]; benzo[e]pyrene [PMID 30157460]; bisphenol A [PMID 28628672, 31601247, 33670352]; bisphenol F [PMID 28628672]; cadmium dichloride [PMID 12634122]; cisplatin [PMID 27392435]; cobalt dichloride [PMID 19320972, 19376846, 24386269]; copper(II) sulfate [PMID 19549813]; coumarin [PMID 35688186]; cyclosporin A [PMID 20106945, 25562108]; dexamethasone [PMID 28628672]; dichromium trioxide [PMID 12634122]; ethyl methanesulfonate [PMID 23649840]; folic acid [PMID 16898872].
NTHL1 is affected by formaldehyde [PMID 23649840]; fulvestrant [PMID 31601247]; indometacin [PMID 28628672]; lead diacetate [PMID 12634122]; methapyrilene [PMID 30157460]; methyl methanesulfonate [PMID 21527772, 23649840]; ozone [PMID 32699268]; paracetamol [PMID 25704631, 29067470, 33387578]; sodium arsenite [PMID 12634122, 21776218, 34032870]; temozolomide [PMID 31758290]; urethane [PMID 28818685]; valproic acid [PMID 29154799]; volatile organic compound [PMID 32699268].